A biochemical reaction

Equation
CDP-choline + H2O <=> CMP + Choline phosphate

Compounds
  H2O (C00001, H2O)
  CMP (C00055, C9H14N3O8P)
  CDP-choline (C00307, C14H26N4O11P2)
  Choline phosphate (C00588, C5H15NO4P)

Substrate-product pairs
  CMP / CDP-choline (RC00002)
  CDP-choline / Choline phosphate (RC00002)

Name of this reaction: CDP-choline phosphohydrolase
KEGG reaction R09538

Enzymes
  Mn2+-dependent ADP-ribose/CDP-alcohol diphosphatase (EC 3.6.1.53)

Cross-references
  RHEA: 32490
